Curated chemical-gene interactions, Comparative Toxicogenomics Database
Organism: Sus scrofa

Interactions in context:
- the compound inhibits the reaction [SLCO1A2 protein results in increased uptake of estrone sulfate] (PMID 31287969)
- the compound inhibits the reaction [SLCO1A2 protein results in increased uptake of Taurocholic Acid] (PMID 31287969)
- SLCO1A2 protein results in increased uptake of the compound (PMID 31287969)

Compound: cefquinome (MeSH C068212)
